Organism: Homo sapiens

Regulation collected from pathway and interaction resources:
1. AR (Androgen receptor) regulates transcription of [this gene product] [HTRIdb; PMID 20610535]
2. FOXP3 (Forkhead box protein P3) regulates transcription of [this gene product] [HTRIdb; PMID 20554955]

Intercellular roles and location: intracellular, transmembrane

Target: GALNTL6
Identifier: Q49A17
Protein name: Polypeptide N-acetylgalactosaminyltransferase-like 6